Transcription factor: HOXC6 (homeobox C6)
Species: Homo sapiens
Database: CollecTRI
Content: signed transcription factor to target gene interactions collected from curated and text-mined resources

Activated targets (2):
- PDGFRA (platelet derived growth factor receptor alpha): GEREDB; PMID 18339881
- S100B (S100 calcium binding protein B): ExTRI, GEREDB, SIGNOR; PMID 17488478

Repressed targets (2):
- MME (membrane metalloendopeptidase): ExTRI, TRRUST; PMID 15637592
- IGFBP3 (insulin like growth factor binding protein 3): ExTRI, GEREDB, TRRUST; PMID 15637592, 18339881

Targets with no sign in the literature, counted as activated by default (8):
- ABCB1 (ATP binding cassette subfamily B member 1): ExTRI; PMID 22907429
- BCL2 (BCL2 apoptosis regulator): ExTRI; PMID 22896703
- CD44 (CD44 molecule (IN blood group)): ExTRI; PMID 18339881
- FGFR2 (fibroblast growth factor receptor 2): GEREDB; PMID 18339881
- HOXC5 (homeobox C5): ExTRI; PMID 1346761
- ISL1 (ISL LIM homeobox 1): GEREDB; PMID 19235717
- NCAM1 (neural cell adhesion molecule 1): ExTRI, GEREDB; PMID 10356360, 8393570
- TTF1 (transcription termination factor 1): ExTRI; PMID 7913891
